Regulon: recA regulon
Species: Corynebacterium glutamicum ATCC 13032
Database: Abasy Atlas
Regulator gene: cg2141

Repressed targets (1):
- lexA (cg2114), LexA repressor: weak evidence
